Caption: The Polistes life cycle incorporates fundamental elements of the bivoltine ground plan. Larvae respond during development to a food cue and diverge onto one of two trajectories. Scanty provisioning leads to the G1 pathway, which is signaled by slow larval development (due to low nutrient inflow), short pupation time (), and no storage protein residuum in emerging adults (). More abundant provisioning leads to more rapid larval development, longer pupation time (, ), and residual storage protein in emerging G2 adults (). G1 females have a “reproduce now” phenotype, and they forage for protein, care for the brood, and construct nests. The expression of these behaviors is conditional, as indicated by branching points in the G1 sequence. If the queen is lost, a G1 female can develop her ovaries, mate if males are present, and become a replacement queen. If a queen is present but the number of workers is low, a G1 female will alloparentally express maternal behaviors (i.e., nest construction, nest defense, brood care, and foraging) as a worker at her natal nest. Finally, if a queen is present and the number of workers is high, a G1 female may depart the natal nest and found a satellite nest in midseason. Because the cold tolerance of G1 females is low, they do not survive quiescence, and lifetimes are short. In contrast, G2 females have a “reproduce later” phenotype. They express no maternal behaviors the first year, but after emerging from quiescence, they break reproductive diapause and shift to the reproduce now phenotype.
Paper: Bivoltinism as an Antecedent to Eusociality in the Paper Wasp Genus Polistes. James H. Hunt, et al. Science. ;308(5719):264-267. PMC2408871, F2
Pathway figure: The Polistes life cycle incorporates fundamental elements of the bivoltine ground plan
